Reaction: H2O + L-Phosphotyrosine <-> Phosphate + L-Tyrosine (SABIO-RK)

Rattus norvegicus: protein-tyrosine-phosphatase (EC 3.1.3.48). Source: Phosphotyrosine phosphatase: a novel phosphatase specific for phosphotyrosine, 2'-AMP and p-nitrophenylphosphate in rat brain (PMID 2440857).
  L-Phosphotyrosine + H2O => Phosphate + L-Tyrosine; tissue brain; cofactor Mn2+; rate law Michaelis-Menten; pH 8.6, 37 °C; concentration(Mn2+) 0.0005 M, concentration(L-Phosphotyrosine) 0 to 0.001 M, Km(L-Phosphotyrosine) 8e-05 M
  L-Phosphotyrosine + H2O => L-Tyrosine + Phosphate; tissue brain; cofactor Mn2+; rate law Michaelis-Menten; pH 7.4, 37 °C; concentration(L-Phosphotyrosine) 0 to 0.001 M, Km(L-Phosphotyrosine) 0.00018 M, concentration(Mn2+) 0.0005 M
  H2O + L-Phosphotyrosine => L-Tyrosine + Phosphate; tissue brain; inhibited by Zn2+; cofactor Mn2+; concentration(Zn2+) 2.5e-05 to 0.0005 M, concentration(L-Phosphotyrosine) 0.001 M, concentration(Mn2+) 0.0005 M, IC50(Zn2+) 0.0001 M